Aryl hydrocarbon Receptor (AHR) activation causes Premature Ovarian Insufficiency via Bax mediated apoptosis
Adverse outcome pathway 563, AOP-Wiki. Short name: AHR activation leading to POI

Abstract:
Premature ovarian insufficiency (POI) is marked by a decline in ovarian reserve and reduced production of sex hormones, often leading to early menopause. Environmental toxicants are increasingly recognized as major factors influencing ovarian health, with effects evident both during prenatal development and adulthood. Many of these substances exert their impact by activating the aryl hydrocarbon receptor (AhR), a nuclear transcription factor involved in metabolizing xenobiotics and regulating ovarian functions.
AhR influences crucial reproductive processes, such as estrogen synthesis, follicle maturation, and ovulation. When activated by environmental contaminants—including polyaromatic hydrocarbons, dioxins (e.g., TCDD), endocrine disruptors, flame retardants, and diesel particulates—AhR triggers the expression of pro-apoptotic genes like bax. This activation leads to oocyte apoptosis, ultimately depleting the ovarian follicle pool and disrupting hormonal balance and reproductive processes. Prolonged exposure to such toxicants accelerates ovarian aging and heightens the risk of POI, significantly affecting fertility in humans and animals.
Research in animal models and human studies has shown that AhR activation impairs follicle development and diminishes ovarian reserve through apoptotic pathways. This mechanistic understanding forms the basis of an adverse outcome pathway (AOP) that links toxicant-induced AhR activation to POI. This AOP framework can support risk assessments and inform strategies to mitigate the reproductive health risks associated with environmental toxicant exposure.

Events in order:
1. Molecular initiating event: Activation, AhR [molecular level]
2. Key event: dimerization, AHR/ARNT [molecular level]
3. Key event: increased, Bax expression [molecular level]
4. Key event: Apoptosis [cellular level]
5. Key event: Decreased, size of the ovarian reserve [organ level]
6. Adverse outcome: Premature ovarian Insufficiency [organ level]

Causal links:
- Activation, AhR -> dimerization, AHR/ARNT (adjacent, evidence high)
- dimerization, AHR/ARNT -> increased, Bax expression (adjacent, evidence moderate)
- increased, Bax expression -> Apoptosis (adjacent, evidence high)
- Apoptosis -> Decreased, size of the ovarian reserve (adjacent, evidence moderate)
- Decreased, size of the ovarian reserve -> Premature ovarian Insufficiency (adjacent, evidence high)

Prototypical stressors: Polycyclic aromatic hydrocarbons (PAHs); 2,3,7,8-tetrachlorodibenzo-p-dioxin (TCDD); 7,12-Dimethylbenz(a)anthracene (CAS 57-97-6); benzo[a]pyrene; Cigarette smoke (CAS NOCAS)

Taxa (evidence): rat (high), mouse (high), human (moderate)
Life stages: Fetal (high), Adult (moderate)
Sex: Female (high)

Background:
The female reproductive system includes the ovaries, fallopian tubes (or oviducts), uterus, and vagina, and is hormonally regulated by the hypothalamus and pituitary gland. All these organs function in conjunction to fulfil the main roles of the female reproductive system (1). The process that describes the growth and development of follicles, or atresia, through a sequence of morphological and functional phases from primordial to ovulatory is known as folliculogenesis (2). Oogenesis, the process of creating new primordial germ cells within the epiblast, starts in the human ovary at 2 weeks post-conception (wpc). The cells then move to the hind intestine, settle in the gonadal ridges before 7 wpc, and multiply into ovarian cysts, also known as nests, as oogonia. Primordial granulosa cells, which originate from the gonadal ridges, are also found in the cysts (3). The oogonia stops mitosis, expands, and mature into primary oocytes after 8.5 wpc, starting the meiotic prophase. The disintegration of the cysts, which takes place between 13 and 30 wpc, results in the development of 30-mm-diameter primordial follicles. These follicles are made up of a monolayer of squamous granulosa cells encircling a primary oocyte that has been arrested during the diplotene stage of prophase I of meiosis (4). According to theories, the newly produced primordial follicles serve as the female's limited supply of resting oocytes for the duration of her reproductive life (5). The number of primordial follicles formed within the ovary throughout development is the result of the widespread proliferation and death of primordial germ cells, oogonia, and oocytes (6). Females are born with an average of 400,000-700,000 primordial follicles, which diminish considerably over the reproductive lifespan (7).Follicles can be classified into three types:
- Nongrowing, primordial follicles are described as isolated oocytes or oocytes surrounded by a partial or intact single layer of granulosa cells.
- Growing follicles are described as oocytes surrounded by a multi-layered, solid covering of granulosa cells with no sign of a fluid-filled cavity (antrum).
- Antral follicles consist of a core oocyte and a fluid-filled antrum surrounded by hundreds of stratified granulosa cells (8).
POI is a medical condition in which ovarian follicles become exhausted and no longer function normally as reproductive and endocrine organs in women under the age of 40. It is characterized by low ovarian sex hormone levels and a reduced number of ovarian follicles, hastening the onset of menopause. This condition frequently results in subfertility or infertility due to hypoestrogenism, which causes menstrual abnormalities and pregnancy failures. Approximately 1% of women under the age of 40 experience POI (9). Four primary mechanisms can result in POI:
- Depletion of the reserve of dormant primordial follicles, either due to inherent factors leading to their failure in assembly or acquired reasons causing increased atresia.
- Increased occurrence of follicular atresia.
- Pronounced activation of primordial follicles.
- Interruption of follicular development before reaching the antral stages, thereby hindering ovulation (10).
Follicle depletion means that there are no follicles left in the ovary to undergo in further stages of reproduction. This condition can be caused by several factors, including failure to produce an adequate initial pool of primordial follicles during gestation, rapid follicle turnover, or autoimmune or toxic destruction of follicles (11).
The Aryl Hydrocarbon Receptor (AHR) features a Per-ARNT-Sim (PAS) domain that binds to a range of endogenous and exogenous substances. It is a member of the basic helix-loop-helix (bHLH) family. In its unliganded form, AHR is part of a cytosolic complex containing heat shock protein 90 (HSP90), the HSP90 co-chaperone p23, and the AHR-interacting protein (AIP). Upon ligand binding, AHR migrates to the nucleus where it dissociates from the cytosolic complex and forms a heterodimer with Aryl Hydrocarbon Receptor Nuclear Translocator (ARNT). The AHR-ARNT complex then binds to recognition sequences in the DNA, known as AHR response elements (AhREs) or xenobiotic response elements (XREs), which contain the core motif 5’-GCGTG-3’. These interactions lead to the induction or repression of gene expression (12). AHR controls the rate at which oocytes in germ cell nests undergo apoptosis during the embryonic stage, as well as the survival of oocytes in the ovaries of the foetus and newborn. Ligands of the AHR are classified into two categories: (i) anthropogenic compounds, which include aromatic environmental contaminants and various pharmaceuticals, and (ii) natural compounds, which are produced by bacteria, plants, animals, or the human body itself (13). Environmental factors known to activate AHR appear to be significant triggers of reduced ovarian reserve or early menopause, affecting both the prenatal period and adult life. These factors are believed to play a role in the development of POI (14). Apoptosis is the organized process of cell death characterized by membrane blebbing, cell shrinkage, chromatin condensation, and DNA fragmentation, followed by the rapid engulfment of the cell remnants by neighboring cells. Often referred to as "physiological cell death," apoptosis plays a crucial role in cell turnover, physiological involution, and the atrophy of various tissues and organs (15). The Bcl-2 protein family inhibits apoptosis by binding to and blocking pro-apoptotic proteins, such as Bax and Bak, preventing their translocation to the mitochondrial outer membrane. In the absence of Bcl-2 inhibition, Bax and Bak induce damage to the mitochondrial membrane, leading to the release of pro-apoptotic signaling proteins like cytochrome c. This release triggers the activation of the caspase cascade, which ultimately promotes apoptosis (Fig.2). When environmental contaminants activate the AhR, it leads to an increased production of pro-apoptotic proteins. This, in turn, causes apoptosis in ovarian follicles, resulting in follicular pool depletion and a reduced ovarian reserve (Fig.2) (16). Numerous studies have demonstrated that the biological effects of exposure to 2,3,7,8-tetrachlorodibenzo-p-dioxin (TCDD), polychlorinated biphenyls (PCBs), and other potent AhR ligands are consistent with the activation of AhR (17, 18). These studies have also shown that exposure to AhR ligand increases the expression of apoptotic genes, the production of Bax protein, and the subsequent Bax-dependent increase in apoptosis in murine oocytes. These findings highlight the roles that AhR signalling and apoptosis play in delayed follicle development, survival, and oocyte death (19).
Environmental factors influencing pregnancy or adulthood are significant predictors of ovarian reserve and early menopause. A cross-sectional study using data from the National Health and Nutrition Examination Survey (NHANES) involving 31,575 women from 1999 to 2008 found that, after adjusting for age, race/ethnicity, smoking, and body mass index, nine polychlorinated biphenyls (PCBs), three pesticides, one furan, and two phthalates among 111 endocrine-disrupting chemicals (EDCs) were significantly associated with an earlier onset of menopause, ranging from 1.9 to 3.8 years (10). Premature ovarian pool exhaustion, a primary characteristic of primary ovarian insufficiency (POI), was attributed to the combination of two common polycyclic aromatic hydrocarbons (PAHs), 7,12-dimethylbenz(a)anthracene and benzo[a]pyrene (BaP). This combination exposed fetuses to the mixture at an accelerated rate (20). Most of these environmental pollutants affect the ovaries through the aryl hydrocarbon receptor (AhR), leading to follicular apoptosis at various stages. This results in a reduced number of follicles available for fertilization or menstruation, contributing to issues such as early menopause and infertility due to diminished ovarian reserve and exacerbating POI.

Development strategy:
The AOP is developed and updated following the framework outlined in the OECD Adverse Outcome Pathway (AOP) Handbook.
1. Literature Review and Data Extraction
The pathway is identified and validated through ongoing searches in prominent research databases such as PubMed, Google Scholar, ScienceDirect, semantic scholar, Researchgate, SpringerLink and Elsevier. This ensures continuous incorporation of relevant evidence.
- Keywords Used: AHR, ARNT, bax, Premature Ovarian Insufficiency (POI), Premature Ovarian Failure (POF), female reproductive system, fertility, polyaromatic hydrocarbons, environmental toxicants, folliculogenesis, apoptosis in ovary.
2. Identifying and Structuring Key Events (KEs)
Key Events (KEs) are identified and organized based on their roles in the pathway from the MIE to the AO. Each KE is evaluated for its essentiality and relevance in the pathway. KEs are clearly outlined as critical biological processes that follow the MIE and culminate in the AO. These events are selected to reflect the mechanistic progression and functional changes essential to the pathway.
3. Biological Plausibility
Each KE is evaluated for biological plausibility by demonstrating the biological relevance of each KE with reference to molecular interactions, cellular processes, and their roles in the progression of the pathway. Citing peer-reviewed literature, experimental data, and established biological principles that validate the occurrence and role of each KE.
4. Empirical Evidence
Empirical evidence supporting each KE synthesized from experimental studies, results from in vitro studies, animal models, and human data showing the activation of each KE in response to the MIE. Evidence linking exposure to environmental toxicants or stressors with measurable effects on each KE. Studies demonstrating the occurrence of KEs in conditions relevant to the AOP, including POI/POF, folliculogenesis impairment, and apoptosis in ovarian tissues.
5. Temporal Relationships
The sequence of events in the pathway is delineated to establish a logical progression. Each KE is placed in its appropriate temporal context, illustrating how earlier events influence downstream processes. Experimental and observational studies are used to confirm causal evidence that one KE precedes and leads to the activation of the next.
6. Concordance Across Systems
To strengthen the confidence in the AOP, concordance across different systems is assessed. Evaluating whether KEs are conserved across species or model systems. Examining the reproducibility of KEs under various experimental and environmental conditions to validate their relevance.

Evidence for chemical initiation (Activation, AhR):
The AHR can be activated by several structurally diverse chemicals, but binds preferentially to planar halogenated aromatic hydrocarbons and polycyclic aromatic hydrocarbons. Dioxin-like compounds (DLCs), which include polychlorinated dibenzo-p-dioxins (PCDDs), polychlorinated dibenzofurans (PCDFs) and certain polychlorinated biphenyls (PCBs), are among the most potent AHR ligands[38]. Only a subset of PCDD, PCDF and PCB congeners has been shown to bind to the AHR and cause toxic effects to those elicited by TCDD. Until recently, TCDD was considered to be the most potent DLC in birds[39]; however, recent reports indicate that 2,3,4,7,8-pentachlorodibenzofuran (PeCDF) is more potent than TCDD in some species of birds.[40][13][41][21][42][43] When screened for their ability to induce aryl hydrocarbon hydroxylase (AHH) activity, dioxins with chlorine atoms at a minimum of three out of the four lateral ring positions, and with at least one non-chlorinated ring position are the most active[44]. Of the dioxin-like PCBs, non-ortho congeners are the most toxicologically active, while mono-ortho PCBs are generally less potent[45][9]. Chlorine substitution at ortho positions increases the energetic costs of assuming the coplanar conformation required for binding to the AHR [45]. Thus, a smaller proportion of mono-ortho PCB molecules are able to bind to the AHR and elicit toxic effects, resulting in reduced potency of these congeners. Other PCB congeners, such as di-ortho substituted PCBs, are very weak AHR agonists and do not likely contribute to dioxin-like effects [9].
- Contrary to studies of birds and mammals, even the most potent mono-ortho PCBs bind to AhRs of fishes with very low affinity, if at all (Abnet et al 1999; Doering et al 2014; 2015; Eisner et al 2016; Van den Berg et al 1998).
The role of the AHR in mediating the toxic effects of planar hydrophobic contaminants has been well studied, however the endogenous role of the AHR is less clear [1]. Some endogenous and natural substances, including prostaglandin PGG2 and the tryptophan derivatives indole-3-carbinol, 6-formylindolo[3,2-b]carbazole (FICZ) and kynurenic acid can bind to and activate the AHR. [6][46][47][48][49] The AHR is thought to have important endogenous roles in reproduction, liver and heart development, cardiovascular function, immune function and cell cycle regulation [50][38][51][52][53][54][46][55][56][57] and activation of the AHR by DLCs may therefore adversely affect these processes.

Regulatory relevance (Premature ovarian Insufficiency):
The AO, Premature ovarian insufficiency (POI) lies its emphasis on ovarian follicle counts as a key factor in assessing reproductive health. While currently optional in OECD test guidelines, the AOP underscores the strong link between follicle numbers and fertility, as well as their association with conditions like POI and early menopause. Regulatory frameworks should prioritize follicle depletion as a critical biomarker, not only for evaluating reproductive endpoints but also for advancing understanding of infertility-related disorders. Integrating follicle count assessments into mandatory criteria could improve the identification of reproductive toxicants and ensure better protection of women's reproductive health in regulatory decisions.

Domain of applicability:
This Adverse Outcome Pathway (AOP) is pertinent to females only, both early-life and adult female exposure to various chemicals, including environmental contaminants, which can result in reproductive failure (1, 57-60). The experimental evidence supporting this pathway is derived from studies conducted on rodent models, as well as human mechanistic and epidemiological data. Data from experimental animal studies are considered relevant and applicable for assessing human risk. In humans, this is especially applicable to women under 40 years of age, corresponding to the clinical threshold for premature ovarian insufficiency (POI),due to conserved AHR and apoptotic signaling, the AOP might have broad relevant across all mammalian females with ovaries, and may have plausibility at all life stages.

Essentiality of the key events:
Event ID | Key Event | Evidence | Essentiality Assessment
18 | Activation, AhR | Strong | Research conducted both in vitro and in vivo using model organisms such as rodents has shown that animals lacking the AhR gene in knockout studies retain a significantly larger primordial follicle pool than controls and have either reduced or no harmful effects of PAHs, DMBA, etc. on follicles (57,58). Over a 24-hour period, the ovaries of newborns with AhR deficiency were unable to increase the expression of the Bax mRNA in response to PAH (21). AhR is necessary for the PAH-induced destruction of oocytes. In contrast to the toxic responses observed in wildtype (WT) ovaries following exposure to 0.1 μM DMBA-DHD, the ovaries of AhR deficient mice do not exhibit heightened Bax production (24 hours post-PAH exposure) nor oocyte damage (48 hours post-PAH exposure) after being treated with 0.1 μM DMBA-DHD (22).
944 | Dimerization, AHR/ARNT | Strong | In canonical AhR signalling, the cytoplasmic inactive form of AhR is changed into its active form, which may dimerise with the AhR nuclear translocator (ARNT) and enter the nucleus. There is proof to back the notion that the AHR/ARNT heterodimer can control gene expression within the Ahr signalling cascade (13, 23)
2124 | Increased, Bax expression | Moderate | 1. Bax is functionally necessary for the destruction of oocytes caused by PAHs, as animals lacking Bax maintain normal oocyte counts even after being exposed to PAHs. According to research on foetal ovarian germ cells, Bax is a crucial modulator of AHR-driven oocyte death. The ovarian reserves of Bax-deficient female foetuses revealed to PAHs concurrently had a normal count of primordial follicles at birth suggests that functional Bax protein is essential for the fetal ovarian harm resulting from transplacental exposure to PAHs (24). In neonatal ovaries, deletion of the apoptotic inducing protein BAX results in more primordial follicles and oocytes than the Wild type (control) (25). Analysis of animals with a particular bax gene deficiency has validated the the function of bax in the apoptosis of ovarian cells, as indicated by findings from the investigation of variations in bax mRNA levels. Granulosa cells' capacity to undergo apoptosis appeared to be impaired in ovaries of BAX-deficient animals, according to histologic examination (26). Excess follicles were seen in aged (1-year-old) female Bax KO animals at nearly every developmental stage, aggravating the phenotype brought on by Bax single KO (27). In research on three types of adult female characiform fish, the immunostaining of the ovaries for bax was described as patches scattered all over the cytoplasm. In the latter stages of follicular atresia, the cytoplasm of follicular cells, granulocytes, and thecal cells showed the labelling for bax (28). In human foetal ovaries, the apoptosis-inducing protein BAX displayed distinct signals associated with oogonia, oocytes contained in primordial follicles, and pregranulosa and granulosa cells (29). In rats, low levels of 3-methylcholanthrene (3MC) during the pubertal stage interfere with follicular development and ovulation through AhR binding to gene promoter areas related to Bax-mediated apoptosis (30). DMBA-treated ovaries from Fisher 344 female rats indicate that follicular loss brought on by DMBA is linked to elevated pro-apoptotic Bax expression at the time of follicle depletion (day 8), demonstrating that Bax activation occurs concurrently with follicular destruction and is a component of the apoptotic response that drives ovotoxicity (31). Research conducted on F1 hybrid mice (C57BL/6j × CBA/Ca) has shown that B[a]P exposure triggers the AhR signaling pathway, which results in the dysregulation of AhR signaling-related gene expression. This activation also significantly increases Bax expression, which is involved in the pathway of cell death.These findings imply that both the AhR signaling pathway and the cell death mechanisms may be crucial factors contributing to impaired follicle development (32).
1262 | Apoptosis | Strong | 1. In addition to being mentioned in the AOP-Wiki KE 1262 implicated in related AOPs, increased bax expression has been shown to be a pro-apoptotic factor that causes apoptosis in published literatures (15, 33). Research on the regulation of apoptosis indicates that animals lacking the Bax gene have an abundance of follicles and suppression of ovarian apoptosis (34). Granulosa cells found in the ovarian follicles of BAX-deficient animals appear to be immune to the activation of apoptosis during atresia. Granulosa cells from early atretic follicles in the human ovary have significant expression of BAX, despite the fact that BAX is either minimal or undetectable levels are observed in both healthy and significantly atretic follicles (26). Research on the ovaries of quail shows that BAX is essential for apoptosis, especially when follicular atresia occurs. BAX immunoreactivity (IR) was detected in the nuclei of some prelampbrush oocytes and within the follicular cells of atretic follicles,indicating that it is involved in granulosa cell and oocyte death. In fully degraded atretic follicles, BAX was not present, suggesting that its function as a pro-apoptotic regulator is limited to the early phases of apoptosis (35). Vinclozolin (VCD)-exposed female mice showed that Bax is essential for follicular apoptosis in both the primordial and primary pools, potentially functioning upstream in the VCD-induced apoptotic pathway. Significant defence against caused by VCD (vinclozolin)destruction of both primordial and primary follicles was demonstrated by Bax-null animals (36).
1883 | Reduced, Ovarian reserve (follicle pool) | Moderate | 1. Apoptosis brought on by ligand activation of AhR and the reduction of the folicle pool resulting from the above processes of bax expression have been demonstrated in multiple studies to be a downstream reaction to AhR activation in ovaries. An investigation into cumulus-oocyte complexes (COCs) showed exogenous AhR ligands decrease oocyte maturation and cause apoptosis in cumulus cells. may contribute to follicular apoptosis by upregulating Bax expression. This demonstrates how AhR, Bax, and apoptosis interact to cause follicular loss and ovotoxicity (37). Morphological analysis of follicles at numerous stages of development, including multiple big oestrogenic antral follicles with intact oocytes, were seen in the ovaries of old female Bax−/−mice. This contrasts with wild-type mice, which exhibit a diminished follicle pool. The ovarian structure in Bax−/− mice resembles that of young adult females and slows the depletion of primordial and primary follicles postnatally by conferring upon granulosa cells and oocytes a degree of resistance to apoptosis in the context of ovarian maturation (38). According to a study, PAH-activated AHR causes foetal ovarian germ cells to undergo apoptosis by upregulating Bax expression, which results in a decrease in ovarian follicle reserves. AHR and Bax are prominent mediators of germ cell loss, and their roles in toxicant-induced ovarian damage are suggested by the fact that Bax deficiency inhibits this apoptosis, maintaining follicle counts despite PAH exposure (24). DMBA-induced apoptosis using gene-mutant mice that results in follicle loss and oocyte depletion due to PAH exposure (39). By upregulating BAX expression and activating AHR, maternal exposure to PAHs causes foetal germ cell apoptosis and induces apoptosis of chicken primordial germ cells (PGC). Using RNA interference and antagonist technology to suppress AHR expression, it was discovered that AHR silencing could fully reverse the negative effects of PAH on germ cell differentiation, demonstrating the functional necessity of AHR in this process (40).
AO | Premature Ovarian Insufficiency | - | Research on how polycyclic aromatic hydrocarbons (PAHs), like DMBA, cause oocyte apoptosis in mouse and human ovarian models by upregulating the pro-apoptotic gene Bax through AhR, which results in oocyte destruction and premature ovarian failure (22). According to a number of studies, reduced ovarian reserve (DOR) is the term used to describe a scarcity of follicles at birth or an abrupt reduction in follicle counts at birth or following adolescence. Primary ovarian insufficiency may result from DOR (11, 41). A study involving 157 POF patients examines the link between women's premature ovarian failure (POF) and being subjected to (PAHs). Elevated concentrations of (PAHs) have been linked to a reduction in ovarian reserve., hormonal abnormalities (elevated FSH and LH, decreased AMH), and increased chances of POF. The study emphasises how aryl hydrocarbon receptor (AhR) signalling is probably the mechanism by which PAHs have a harmful impact on ovarian function, resulting in follicle depletion and compromised reproductive health (20, 42). Research studies comparing consequences of prolonged exposure to environmental contaminants, such as dioxins and heavy metals, on ovarian function in women from contaminated areas (Taranto, Italy) to those from non-polluted areas. In the granulosa cells of Taranto women, the results reveal elevated expression of AhR and its cofactor ARNT, which results in changed gene expression and regulation of apoptosis. This links AHR activation to ovarian failure by contributing to decreased ovarian function, which is shown by abnormal hormonal profiles and fewer mature oocytes (43).
Dose Concordance
-
AHR Activation (MIE): Exposure to AHR agonists leads to a dose-dependent increase in AHR activation, as evidenced by elevated expression of genes .
-
Bax Expression: Higher doses of AHR activators correlate with increased Bax mRNA and protein levels in ovarian tissues.
-
Follicular Apoptosis : Dose-dependent increases in apoptotic markers (e.g., TUNEL-positive cells, caspase activation) have been observed in ovarian follicles following AHR agonist exposure.
-
Follicular Depletion : Increased doses result in more significant loss of ovarian follicles, leading to diminished ovarian reserve.
-
Refer Table Dose Concordance Table
Temporal Concordance
-
Sequence of Events: Experimental studies demonstrate that AHR activation occurs shortly after exposure to agonists, followed by upregulation of Bax, leading to follicular apoptosis. Subsequent events include follicular depletion and ultimately POI.
-
Timeframes: In rodent models, AHR activation and Bax upregulation are detected within hours post-exposure. Follicular apoptosis is observed within days, with signs of POI manifesting over weeks to months, depending on species and exposure levels.
Uncertainties and Inconsistencies
-
Inter-species Variability: The majority of available evidence comes from studies in rodent models, which may not fully replicate human physiological responses. Differences in AHR pathway activity and ovarian function between species pose challenges for direct human relevance.
-
Diversity in AHR Activators: AHR agonists can differ significantly in their strength and effectiveness, potentially causing inconsistent downstream biological responses depending on the compound used.
-
Incomplete Mechanistic Understanding: Although Bax-driven apoptosis is recognized as a central process in follicle loss, additional molecular pathways may also play significant roles, which are not yet fully understood.

Weight of evidence:
Biological Plausibilty
AhR activation and ARNT dimerization: Strong- There is strong evidence of biological plausibility from other well-established AOPs on Ahr activation. Many studies have been conducted on the functions of Ahr and its binding partners, such as ARNT (44), and it is widely recognised that a number of physiological and toxicological processes are mediated by the Ahr signalling pathway (45). Studies showing AhR controls the quantity of pre-antral and antral follicles provide strong evidence for the AhR's involvement in controlling ovarian follicle development in latter phases of folliculogenesis (1). The canonical evidence for AhR signalling is established in a number of publications. Numerous exogenous substances, particularly TCDD, PAH, EDCs, and others, are recognised to attach to and activate the AhR, causing harmful reactions in the ovaries. It should be noted that this KER is already included in a number of well-established AOPs with abundance evidence listed on the AOP-wiki. Refer below the citations: (12, 13, 17, 46)
AhR dimerization and bax expression: Moderate- A common category of industrial and ecological biohazards activates (AhR), which further dimerises through a canonical pathways, accelerating up the depletion of germ cells in female mice during pregnancy and the postnatal period. Bax's ovarian expression, a significant proapoptotic gene cassette that operate at several stages of the cell death signalling cascade, is upregulated by AhR-activated PAH (39). Animals lacking Bax show nearly total resistance to the loss of this follicle type, suggesting that the stressor-activated AhR complex's transcriptional control Bax, a member of the pro-apoptotic Bcl-2 family, is crucial for initiating cell death in primordial follicles (21). The findings demonstrate that a single intraperitoneal injection of 9,10-dimethylbenz[a]anthracene (DMBA), a prototypical PAH, dramatically raises ovarian Bax mRNA levels and causes a consistent buildup of Bax protein in quiescent (primordial) and early developing (primary) oocytes. This suggests that the AhR transactivates this crucial proapoptotic gene in oocytes. These findings suggested that the PAH-activated AhR directly regulates Bax since oocytes exhibit both the AhR and the AhR nuclear translocator, which is its dimerization partner (22).
Increased Bax and apoptosis in oocytes: Strong- The pro-apoptotic protein Bax is essential for the ovarian follicles' apoptosis caused by PAHs. PAHs, such as those found in cigarette smoke, cause follicular cell death by activating the AhR pathway and upregulating pro-apoptotic proteins such bax (21). Both the rat and human ovaries' granulosa cells as well as the luteal cells of the bovine ovary, apoptosis is positively connected with elevated expression of Bax, a factor linked to mortality. In neonatal ovaries, deletion of the pro-apoptotic protein Bax results in more oocytes as primordial follicles than WT (25). The cytotoxic response's functional relevance of increased Bax expression is supported by the observation that Bax-deficient female foetuses subjected in parallel did not exhibit foetal loss of ovarian germ cells as a result of wild-type female foetuses being subjected to PAHs during pregnancy. We conclude that the AhR is essential for transmitting PAH's activities in foetal ovarian germ cells, and that a key mediator of PAH-induced oocyte loss in female foetuses who receive PAHs during pregnancy is the proapoptotic Bcl-2 family member Bax. Research has demonstrated that recombinant Bax protein microinjection into oocytes directly causes apoptosis, suggesting that a high concentration of Bax is both necessary and adequate to cause the death of female germ cells (21, 25, 26, 47, 48).
Apoptosis and reduced follicle pool: Moderate- The biological plausibility of this relationship is moderate, as the ovary's oocyte production is limited established at birth. According to studies, adding BaP to culture media causes foetal oocytes to undergo apoptosis and raises the expression of Bax. Reduced ovarian reserve at birth is the result of permanent effects from prenatal exposure to BaP. Similarly, exposure to 4(3H)-quinazolinone-2-ethyl-2-phenyl ethyl (QEPE) has been found to trigger apoptosis in mouse foetal oocytes by a process requiring elevated expression of Bax. Furthermore, female mouse fetuses exposed in utero (PAHs) exhibit a significantly decreased stock of primordial follicles that produce eggs, as demonstrated in extensive rodent studies (24, 49-51). Research on the ovarian tissues of humans and baboons indicates that apoptosis takes place during and is most likely the cause of follicular atresia in baboons and humans ovaries. The bax's immunohistochemistry localisation revealed that it was non-detectable in healthy follicles but abundant in the granulosa cells of early atretic follicles. Antral follicles are reduced in AhR-deficient mice, while germ cells and primordial follicles are increased (30, 52).
Follicle pool reduction and POI: Moderate- Since the relationship between follicle pool reduction and the onset of POI has been shown in a number of rodent species and in some human surveys showing that activation of AhR results in granulosa cells and oocytes being destroyed, which causes the development of premature menopause and ovarian dysfunction, the biological plausibility of this KER is moderate (53). Direct exposure to PAHs or cigarette smoke speeds up the primordial follicles' demise, which causes the ovarian pool to be exhausted too soon and ultimately results in premature ovarian failure. According to well-established research, the majority of PAHs with coplanar structures bind (AhR) to cause harm. The primary feature of POF is early ovarian pool depletion, which is caused by accelerated loss of primordial follicles caused by perinatal exposure to a combination of two prototypical PAHs, 7,12-dimethylbenz(a)anthracene and BaP. Matikainen T. has demonstrated that expression of the Bax gene, which is triggered by the Aryl hydrocarbon receptor, is necessary to prevent premature ovarian failure caused by biohazardous environmental pollutants (22). In the case of humans, any rise in the follicle depletion rate may increase the risk of early menopause and early sexual senescence, or premature ovarian failure (54). Prenatal or postnatal exposure to diesel exhaust (PAH chemicals) reduces the primordial and primary follicular pool, which results in POF and impairs the female's future reproductive capacity (55, 56).

Known modulating factors:
Modulating Factor (MF) | Influence or Outcome | KER(s) involved
| |

Quantitative considerations:
Although a complete and robust quantitative understanding of AOP 563 has not yet been fully established, existing experimental data from different AhR-activating toxicants offer a relatively consistent temporal sequence and biological relevance of the pathway.

Potential applications:
- The AOP describes a pathway that facilitates the identification of aryl hydrocarbon receptor (AHR)-related modes of action induced by contaminants, with a focus on substances that adversely affect the reproductive system. This pathway establishes a robust foundation for linking AHR activation to apical reproductive endpoints, a critical step in identifying endocrine-disrupting chemicals (EDCs). EDCs are subject to specific evaluation under regulations such as REACH (Registration, Evaluation, Authorisation, and Restriction of Chemicals; Regulation 1907/2006, EU), the revised European Plant Protection Product Regulation 1107/2009 (EU), and the Biocidal Products Regulation 528/2012 (EU). Furthermore, agencies such as the US EPA have prioritized the study and regulation of EDCs (EPA, 1998).
- This AOP represents the current understanding of the pathway from AHR activation to impaired fertility, offering a framework for developing and interpreting Integrated Approaches to Testing and Assessment (IATA). These strategies aim to identify substances with similar mechanisms of action related to AHR-mediated disruption of sex steroid signaling and adverse effects on the reproductive system and fertility. This AOP serves as a foundational element for mapping a broader AOP network addressing modes of action associated with endocrine disruption.
- Additionally, the AOP can guide the development of quantitative structure-activity relationships (QSARs), read-across models, and systems biology frameworks to prioritize chemicals for further testing and evaluation.
- Risk Assessment: This AOP is valuable for evaluating the risk posed by various environmental toxicants in developing premature ovarian insufficiency (POI).
- Drug Targeting: Investigating AhR pathways can aid in identifying potential drug targets.
- Linking Ovarian Dysfunction and Fertility: The proposed AOP can help establish connections between ovarian dysfunction and reduced fertility in females.
- Mechanisms of Ovarian Toxicity: It will advance understanding of how pollutants/toxicants activating AhR cause ovarian toxicity and highlight the need for further screening of chemicals to address their potential to deplete follicles and progress POI.
- Preventive Measures: The study will illustrate the processes behind ovarian toxicity caused by AhR-activating pollutants, emphasizing the need for improved chemical screening to prevent follicle depletion and the advancement of POI.

References:
- Hernández-Ochoa I, Karman BN, Flaws JA. The role of the aryl hydrocarbon receptor in the female reproductive system. Biochem Pharmacol. 2009;77(4):547-59.
- Kerr JB, Myers M, Anderson RA. The dynamics of the primordial follicle reserve. Reproduction. 2013;146(6):R205-15.
- Hummitzsch K, Irving-Rodgers HF, Hatzirodos N, Bonner W, Sabatier L, Reinhardt DP, et al. A New Model of Development of the Mammalian Ovary and Follicles. PLOS ONE. 2013;8(2):e55578.
- Monniaux D, Cadoret V, Clément F, Tran R, Elis S, Fabre S, et al. Folliculogenesis2018.
- Albamonte MI, Albamonte MS, Bou-Khair RM, Zuccardi L, Vitullo AD. The ovarian germinal reserve and apoptosis-related proteins in the infant and adolescent human ovary. J Ovarian Res. 2019;12(1):22.
- Aitken RJ, Findlay JK, Hutt KJ, Kerr JB. Apoptosis in the germ line. Reproduction. 2011;141(2):139-50.
- Rahman R, Panay N. Diagnosis and management of premature ovarian insufficiency. Best Pract Res Clin Endocrinol Metab. 2021;35(6):101600.
- OECD. SERIES ON TESTING AND ASSESSMENT Number 43, GUIDANCE DOCUMENT ON MAMMALIAN REPRODUCTIVE TOXICITY TESTING AND ASSESSMENT. In: OECD Environment HaSP, editor. Paris2008.
- Chon SJ, Umair Z, Yoon MS. Premature Ovarian Insufficiency: Past, Present, and Future. Front Cell Dev Biol. 2021;9:672890.
- Vabre P, Gatimel N, Moreau J, Gayrard V, Picard-Hagen N, Parinaud J, Leandri RD. Environmental pollutants, a possible etiology for premature ovarian insufficiency: a narrative review of animal and human data. Environ Health. 2017;16(1):37.
- Nelson LM. Clinical practice. Primary ovarian insufficiency. N Engl J Med. 2009;360(6):606-14.
- Chopra M, Schrenk D. Dioxin toxicity, aryl hydrocarbon receptor signaling, and apoptosis-persistent pollutants affect programmed cell death. Crit Rev Toxicol. 2011;41(4):292-320.
- Abel J, Haarmann-Stemmann T. An introduction to the molecular basics of aryl hydrocarbon receptor biology. Biol Chem. 2010;391(11):1235-48.
- Richardson MC, Guo M, Fauser BC, Macklon NS. Environmental and developmental origins of ovarian reserve. Hum Reprod Update. 2014;20(3):353-69.
- Hussein MR. Apoptosis in the ovary: molecular mechanisms. Hum Reprod Update. 2005;11(2):162-77.
- Vaskivuo TE, Tapanainen JS. Apoptosis in the human ovary. Reprod Biomed Online. 2003;6(1):24-35.
- Perono GA, Petrik JJ, Thomas PJ, Holloway AC. The effects of polycyclic aromatic compounds (PACs) on mammalian ovarian function. Curr Res Toxicol. 2022;3:100070.
- Shi Z, Valdez KE, Ting AY, Franczak A, Gum SL, Petroff BK. Ovarian endocrine disruption underlies premature reproductive senescence following environmentally relevant chronic exposure to the aryl hydrocarbon receptor agonist 2,3,7,8-tetrachlorodibenzo-p-dioxin. Biol Reprod. 2007;76(2):198-202.
- Pocar P, Fischer B, Klonisch T, Hombach-Klonisch S. Molecular interactions of the aryl hydrocarbon receptor and its biological and toxicological relevance for reproduction. Reproduction. 2005;129(4):379-89.
- Ye X, Pan W, Li C, Ma X, Yin S, Zhou J, Liu J. Exposure to polycyclic aromatic hydrocarbons and risk for premature ovarian failure and reproductive hormones imbalance. J Environ Sci (China). 2020;91:1-9.
- Jurisicova A, Taniuchi A, Li H, Shang Y, Antenos M, Detmar J, et al. Maternal exposure to polycyclic aromatic hydrocarbons diminishes murine ovarian reserve via induction of Harakiri. J Clin Invest. 2007;117(12):3971-8.
- Matikainen T, Perez GI, Jurisicova A, Pru JK, Schlezinger JJ, Ryu HY, et al. Aromatic hydrocarbon receptor-driven Bax gene expression is required for premature ovarian failure caused by biohazardous environmental chemicals. Nat Genet. 2001;28(4):355-60.
- Wright EJ, De Castro KP, Joshi AD, Elferink CJ. Canonical and non-canonical aryl hydrocarbon receptor signaling pathways. Curr Opin Toxicol. 2017;2:87-92.
- Matikainen TM, Moriyama T, Morita Y, Perez GI, Korsmeyer SJ, Sherr DH, Tilly JL. Ligand activation of the aromatic hydrocarbon receptor transcription factor drives Bax-dependent apoptosis in developing fetal ovarian germ cells. Endocrinology. 2002;143(2):615-20.
- Greenfeld CR, Pepling ME, Babus JK, Furth PA, Flaws JA. BAX regulates follicular endowment in mice. Reproduction. 2007;133(5):865-76.
- Kugu K, Ratts VS, Piquette GN, Tilly KI, Tao XJ, Martimbeau S, et al. Analysis of apoptosis and expression of bcl-2 gene family members in the human and baboon ovary. Cell Death Differ. 1998;5(1):67-76.
- Ke F, Bouillet P, Kaufmann T, Strasser A, Kerr J, Voss AK. Consequences of the combined loss of BOK and BAK or BOK and BAX. Cell Death Dis. 2013;4(6):e650.
- Morais RD, Thomé RG, Lemos FS, Bazzoli N, Rizzo E. Autophagy and apoptosis interplay during follicular atresia in fish ovary: a morphological and immunocytochemical study. Cell Tissue Res. 2012;347(2):467-78.
- Albamonte MS, Willis MA, Albamonte MI, Jensen F, Espinosa MB, Vitullo AD. The developing human ovary: immunohistochemical analysis of germ-cell-specific VASA protein, BCL-2/BAX expression balance and apoptosis. Hum Reprod. 2008;23(8):1895-901.
- Rhon-Calderón EA, Toro CA, Lomniczi A, Galarza RA, Faletti AG. Changes in the expression of genes involved in the ovarian function of rats caused by daily exposure to 3-methylcholanthrene and their prevention by α-naphthoflavone. Arch Toxicol. 2018;92(2):907-19.
- Ganesan S, Keating AF. Impact of 7,12-dimethylbenz[a]anthracene exposure on connexin gap junction proteins in cultured rat ovaries. Toxicol Appl Pharmacol. 2014;274(2):209-14.
- Sadeu JC, Foster WG. The cigarette smoke constituent benzo[a]pyrene disrupts metabolic enzyme, and apoptosis pathway member gene expression in ovarian follicles. Reprod Toxicol. 2013;40:52-9.
- Zhao H. Extrinsic and Intrinsic Apoptosis Signal Pathway Review. In: Tobias MN, editor. Apoptosis and Medicine. Rijeka: IntechOpen; 2012. p. Ch. 1.
- Kaur S, Kurokawa M. Regulation of Oocyte Apoptosis: A View from Gene Knockout Mice. Int J Mol Sci. 2023;24(2).
- Van Nassauw L, Tao L, Harrisson F. Distribution of apoptosis-related proteins in the quail ovary during folliculogenesis: BCL-2, BAX and CPP32. Acta Histochem. 1999;101(1):103-12.
- Takai Y, Canning J, Perez GI, Pru JK, Schlezinger JJ, Sherr DH, et al. Bax, caspase-2, and caspase-3 are required for ovarian follicle loss caused by 4-vinylcyclohexene diepoxide exposure of female mice in vivo. Endocrinology. 2003;144(1):69-74.
- Nestler D, Risch M, Fischer B, Pocar P. Regulation of aryl hydrocarbon receptor activity in porcine cumulus-oocyte complexes in physiological and toxicological conditions: the role of follicular fluid. Reproduction. 2007;133(5):887-97.
- Perez GI, Robles R, Knudson CM, Flaws JA, Korsmeyer SJ, Tilly JL. Prolongation of ovarian lifespan into advanced chronological age by Bax-deficiency. Nat Genet. 1999;21(2):200-3.
- Pru JK, Kaneko-Tarui T, Jurisicova A, Kashiwagi A, Selesniemi K, Tilly JL. Induction of proapoptotic gene expression and recruitment of p53 herald ovarian follicle loss caused by polycyclic aromatic hydrocarbons. Reprod Sci. 2009;16(4):347-56.
- Ge C, Ye J, Wang Q, Zhang C, Yang JM, Qian G. Polycyclic aromatic hydrocarbons suppress meiosis in primordial germ cells via the AHR signaling pathway. Toxicol Lett. 2012;210(3):285-92.
- Priya K, Setty M, Babu UV, Pai KSR. Implications of environmental toxicants on ovarian follicles: how it can adversely affect the female fertility? Environ Sci Pollut Res Int. 2021;28(48):67925-39.
- Rafiee A, Hoseini M, Akbari S, Mahabee-Gittens EM. Exposure to Polycyclic Aromatic Hydrocarbons and adverse reproductive outcomes in women: current status and future perspectives. Rev Environ Health. 2024;39(2):305-11.
- Cavallini A, Lippolis C, Vacca M, Nardelli C, Castegna A, Arnesano F, et al. The Effects of Chronic Lifelong Activation of the AHR Pathway by Industrial Chemical Pollutants on Female Human Reproduction. PLoS One. 2016;11(3):e0152181.
- Fujii-Kuriyama Y, Kawajiri K. Molecular mechanisms of the physiological functions of the aryl hydrocarbon (dioxin) receptor, a multifunctional regulator that senses and responds to environmental stimuli. Proc Jpn Acad Ser B Phys Biol Sci. 2010;86(1):40-53.
- Larigot L, Juricek L, Dairou J, Coumoul X. AhR signaling pathways and regulatory functions. Biochim Open. 2018;7:1-9.
- Wilson CL, Safe S. Mechanisms of ligand-induced aryl hydrocarbon receptor-mediated biochemical and toxic responses. Toxicol Pathol. 1998;26(5):657-71.
- Tilly JL, Tilly KI, Kenton ML, Johnson AL. Expression of members of the bcl-2 gene family in the immature rat ovary: equine chorionic gonadotropin-mediated inhibition of granulosa cell apoptosis is associated with decreased bax and constitutive bcl-2 and bcl-xlong messenger ribonucleic acid levels. Endocrinology. 1995;136(1):232-41.
- Rueda BR, Tilly KI, Botros IW, Jolly PD, Hansen TR, Hoyer PB, Tilly JL. Increased bax and interleukin-1beta-converting enzyme messenger ribonucleic acid levels coincide with apoptosis in the bovine corpus luteum during structural regression. Biol Reprod. 1997;56(1):186-93.
- Miller MM, Plowchalk DR, Weitzman GA, London SN, Mattison DR. The effect of benzo(a)pyrene on murine ovarian and corpora lutea volumes. Am J Obstet Gynecol. 1992;166(5):1535-41.
- Lahijani M, Farivar S, Amiri M, Sarhady M. Roles of Bax and Caspase2 genes in fetal ovary germ cell apoptosis induced by 4(3H) quinazolinone-2-ethyl-2-phenyl ethyl. Reproductive Toxicology. 2011;8.
- Lim J, Kong W, Lu M, Luderer U. The Mouse Fetal Ovary Has Greater Sensitivity Than the Fetal Testis to Benzo[a]pyrene-Induced Germ Cell Death. Toxicol Sci. 2016;152(2):372-81.
- Benedict JC, Lin TM, Loeffler IK, Peterson RE, Flaws JA. Physiological role of the aryl hydrocarbon receptor in mouse ovary development. Toxicol Sci. 2000;56(2):382-8.
- Morita Y, Tsutsumi O, Taketani Y. Regulatory mechanisms of female germ cell apoptosis during embryonic development. Endocr J. 2001;48(3):289-301.
- Rowe T. Fertility and a woman's age. J Reprod Med. 2006;51(3):157-63.
- Ogliari KS, Lichtenfels AJ, de Marchi MR, Ferreira AT, Dolhnikoff M, Saldiva PH. Intrauterine exposure to diesel exhaust diminishes adult ovarian reserve. Fertil Steril. 2013;99(6):1681-8.
- Anderson RA, McIlwain L, Coutts S, Kinnell HL, Fowler PA, Childs AJ. Activation of the aryl hydrocarbon receptor by a component of cigarette smoke reduces germ cell proliferation in the human fetal ovary. Mol Hum Reprod. 2014;20(1):42-8.
- Barnett KR, Tomic D, Gupta RK, Babus JK, Roby KF, Terranova PF, Flaws JA. The aryl hydrocarbon receptor is required for normal gonadotropin responsiveness in the mouse ovary. Toxicol Appl Pharmacol. 2007;223(1):66-72.
- Benedict JC, Lin TM, Loeffler IK, Peterson RE, Flaws JA. Physiological role of the aryl hydrocarbon receptor in mouse ovary development. Toxicol Sci. 2000;56(2):382-8.